Organism: Rattus norvegicus
Source: CORUM
Cell line: brain, hippocampal membranes
Purification: coimmunoprecipitation
Reference: PMID 15356203

Subunits (2):
- Kcnd3 (potassium voltage-gated channel subfamily D member 3): Potassium voltage-gated channel subfamily D member 3
- Kcnd2 (potassium voltage-gated channel subfamily D member 2): Potassium voltage-gated channel subfamily D member 2

Complex: Kv4.2-Kv4.3 channel complex
Functions: cation transmembrane transporter activity; cation transport; ion channel activity; action potential; neuronal action potential propagation; neuronal action potential; plasma membrane
